Relations of Homo sapiens DEFB109A in Comparative Toxicogenomics Database, through Pathway Commons

DEFB109A is affected by Lactic Acid [PMID 30851411]; cisplatin [PMID 27392435]; valproic acid [PMID 29154799].